MNXR180273: TR_met398_c_r

Reaction: 5-O-[(E)-caffeoyl]-shikimate [side 1] = 5-O-[(E)-caffeoyl]-shikimate [side 2]
Mass and charge balanced. Transport between compartments.
Compounds:
- 5-O-[(E)-caffeoyl]-shikimate (MNXM4499; chebi:91005), C16H15O8, charge -1, SMILES O=C(/C=C/C1=CC=C(O)C(O)=C1)O[C@@H]1CC(C(=O)[O-])=C[C@@H](O)[C@H]1O

The same reaction in each source database:
- ModelSEED rxn33126 (TR_met398_c_r): 5-O-Caffeoylshikimic acid [inside] = 5-O-Caffeoylshikimic acid [outside]
- ModelSEED rxn33127 (TR_met398_c_p): 5-O-Caffeoylshikimic acid [inside] = 5-O-Caffeoylshikimic acid [outside]
